Pathway: malonyl-CoA biosynthesis
Organism: Alteromonas mediterranea (strain DSM 17117 / CIP 110805 / LMG 28347 / Deep ecotype)

Class: Lipid metabolism

Sub-pathway: malonyl-CoA from acetyl-CoA
Step 1 of 1: Acetyl-coenzyme A carboxylase carboxyl transferase subunit beta, gene accD (MADE_1011895), UniProt B4RUR0, EC 2.1.3.15
  N(6)-carboxybiotinyl-L-lysyl-[protein] + acetyl-CoA = N(6)-biotinyl-L-lysyl-[protein] + malonyl-CoA [RHEA:54728]
  Cofactors: Zn(2+)
  Location: Cytoplasm
  Evidence for the pathway: by sequence model
